Organism: Pseudomonas aeruginosa PAO1
Location: Cell inner membrane; Peripheral membrane protein
General function: Involved in D-amino-acid dehydrogenase activity
Specific function: Oxidative deamination of D-amino acids

Reactions
alpha-Amino acid + Water + Acceptor <=> 2-Oxo acid + Ammonia + Reduced acceptor
D-Phenylalanine + Water + Acceptor <=> Phenylpyruvic acid + Ammonia + Reduced acceptor
D-Amino acid + Water + Acceptor <=> 2-Oxo acid + Ammonia + Reduced acceptor
Phenylpyruvic acid + Ammonia + cytochrome c nitrite reductase <=> D-Phenylalanine + Water + cytochrome c nitrite reductase
D-Alanine + Water + an electron-transfer quinone => Ammonium + Pyruvic acid + electron-transfer quinol
A D-amino acid + Water + acceptor => a 2-oxo acid + Ammonia + reduced acceptor
D-arginine + an oxidized unknown electron acceptor => iminoarginine + an reduced unknown electron acceptor
D-Amino-Acids + Water + Acceptor => 2-Oxo-carboxylates + Ammonium + Donor-H2

Metabolites
Ammonia; Ammonium; D-Alanine; D-Phenylalanine; FAD; FADH2; Hydroquinone; Phenylpyruvic acid; Pyruvic acid; Quinone; Water

Gene Ontology
Function: catalytic activity; oxidoreductase activity

Protein: D-amino acid dehydrogenase small subunit (dadA, PA5304)